Isoheptadecanoylcardiolipin (B. subtilis) (cpd15794) in ModelSEED biochemistry

formula C77H148O17P2, charge -2, mass 1406.0

Formed in:
- 2 Diisoheptadecanoylphosphatidylglycerol <=> Glycerol + Isoheptadecanoylcardiolipin (B. subtilis) (rxn10337)
Consumed in:
- 0.01816 phosphatidylethanolamine ditetradecanoyl + 0.07327 phosphatidylethanolamine dihexadecanoyl + 0.02483 phosphatidylethanolamine dioctadecanoyl + 0.005699 Phosphatidylglycerol ditetradecanoyl + 0.02308 Phosphatidylglycerol dihexadecanoyl + 0.007846 Phosphatidylglycerol dioctadecanoyl + 0.05369 Diisoheptadecanoylphosphatidylethanolamine + 0.1262 Dianteisoheptadecanoylphosphatidylethanolamine + 0.008684 Diisotetradecanoylphosphatidylethanolamine + 0.1459 Diisopentadecanoylphosphatidylethanolamine + 0.2473 Dianteisopentadecanoylphosphatidylethanolamine + 0.0341 Diisohexadecanoylphosphatidylethanolamine + 0.008709 Triglucosyl-1,2 dipalmitoylglycerol + 0.002095 Triglucosyl-1,2 dimyristoylglycerol + 0.003029 Triglucosyl-1,2 distearoylglycerol + 0.006468 Triglucosyl-1,2 diisoheptadecanoylglycerol + 0.0152 Triglucosyl-1,2 dianteisoheptadecanoylglycerol + 0.001002 Triglucosyl-1,2 diisotetradecanoylglycerol + 0.0171 Triglucosyl-1,2 diisopentadecanoylglycerol + 0.02897 Triglucosyl-1,2 dianteisopentadecanoylglycerol + 0.004053 Triglucosyl-1,2 diisohexadecanoylglycerol + 0.01694 Diisoheptadecanoylphosphatidylglycerol + 0.03982 Dianteisoheptadecanoylphosphatidylglycerol + 0.002726 Diisotetradecanoylphosphatidylglycerol + 0.04589 Diisopentadecanoylphosphatidylglycerol + 0.07776 Dianteisopentadecanoylphosphatidylglycerol + 0.01074 Diisohexadecanoylphosphatidylglycerol + 0.01447 Diglucosyl-1,2 dipalmitoylglycerol + 0.003517 Diglucosyl-1,2 dimyristoylglycerol + 0.004989 Diglucosyl-1,2 distearoylglycerol + 0.0107 Diglucosyl-1,2 diisoheptadecanoylglycerol + 0.02515 Diglucosyl-1,2 dianteisoheptadecanoylglycerol + 0.001682 Diglucosyl-1,2 diisotetradecanoylglycerol + 0.02855 Diglucosyl-1,2 diisopentadecanoylglycerol + 0.04838 Diglucosyl-1,2 dianteisopentadecanoylglycerol + 0.006735 Diglucosyl-1,2 diisohexadecanoylglycerol + 0.01119 Monoglucosyl-1,2 dipalmitoylglycerol + 0.00276 Monoglucosyl-1,2 dimyristoylglycerol + 0.003807 Monoglucosyl-1,2 distearoylglycerol + 0.008216 Monoglucosyl-1,2 diisoheptadecanoylglycerol + 0.01931 Monoglucosyl-1,2 dianteisoheptadecanoylglycerol + 0.00132 Monoglucosyl-1,2 diisotetradecanoylglycerol + 0.02224 Monoglucosyl-1,2 diisopentadecanoylglycerol + 0.03768 Monoglucosyl-1,2 dianteisopentadecanoylglycerol + 0.005208 Monoglucosyl-1,2 diisohexadecanoylglycerol + 0.002845 Palmitoyllysylphophatidylglycerol + 0.0006934 Myristoyllysylphophatidylglycerol + 0.0009777 Stearoyllysylphophatidylglycerol + 0.0021 Isoheptadecanoyllysylphophatidylglycerol + 0.004935 Anteisoheptadecanoyllysylphophatidylglycerol + 0.0003316 Isotetradecanoyllysylphophatidylglycerol + 0.005621 Isopentadecanoyllysylphophatidylglycerol + 0.009523 Anteisopentadecanoyllysylphophatidylglycerol + 0.001324 Isohexadecanoyllysylphophatidylglycerol + 0.0005977 Palmitoylcardiolipin (B. subtilis) + 0.0001484 Myristoylcardiolipin (B. subtilis) + 0.0002022 Stearoylcardiolipin (B. subtilis) + 0.0004375 Isoheptadecanoylcardiolipin (B. subtilis) + 0.001028 Anteisoheptadecanoylcardiolipin (B. subtilis) + 0.001192 Isopentadecanoylcardiolipin (B. subtilis) + 0.002019 Anteisopentadecanoylcardiolipin (B. subtilis) + 0.0002781 Isohexadecanoylcardiolipin (B. subtilis) <=> Lipid composition of B. subtilis (rxn10201)
- 6.06e-05 phosphatidylethanolamine ditetradecanoyl + 5.57e-05 phosphatidylethanolamine dihexadecanoyl + 5.15e-05 phosphatidylethanolamine dioctadecanoyl + 5.78e-05 Phosphatidylglycerol ditetradecanoyl + 5.33e-05 Phosphatidylglycerol dihexadecanoyl + 4.95e-05 Phosphatidylglycerol dioctadecanoyl + 5.35e-05 Diisoheptadecanoylphosphatidylethanolamine + 5.35e-05 Dianteisoheptadecanoylphosphatidylethanolamine + 6.06e-05 Diisotetradecanoylphosphatidylethanolamine + 5.8e-05 Diisopentadecanoylphosphatidylethanolamine + 5.8e-05 Dianteisopentadecanoylphosphatidylethanolamine + 5.57e-05 Diisohexadecanoylphosphatidylethanolamine + 5.14e-05 Diisoheptadecanoylphosphatidylglycerol + 5.14e-05 Dianteisoheptadecanoylphosphatidylglycerol + 5.78e-05 Diisotetradecanoylphosphatidylglycerol + 5.55e-05 Diisopentadecanoylphosphatidylglycerol + 5.55e-05 Dianteisopentadecanoylphosphatidylglycerol + 5.33e-05 Diisohexadecanoylphosphatidylglycerol + 2.85e-05 Palmitoylcardiolipin (B. subtilis) + 3.11e-05 Myristoylcardiolipin (B. subtilis) + 2.63e-05 Stearoylcardiolipin (B. subtilis) + 2.74e-05 Isoheptadecanoylcardiolipin (B. subtilis) + 2.74e-05 Anteisoheptadecanoylcardiolipin (B. subtilis) + 2.97e-05 Isopentadecanoylcardiolipin (B. subtilis) + 2.97e-05 Anteisopentadecanoylcardiolipin (B. subtilis) + 2.85e-05 Isohexadecanoylcardiolipin (B. subtilis) <=> Generic lipid content (rxn11921)
- 0.0002371 Isoheptadecanoylcardiolipin (B. subtilis) + 0.0002576 Isopentadecanoylcardiolipin (B. subtilis) + 0.0002469 Isohexadecanoylcardiolipin (B. subtilis) <=> Isobranched carbiolipin (rxn12463)
- 0.0115188 Phosphatidylglycerol ditetradecanoyl + 0.0466491 Phosphatidylglycerol dihexadecanoyl + 0.0158583 Phosphatidylglycerol dioctadecanoyl + 0.0176025 Triglucosyl-1,2 dipalmitoylglycerol + 0.00423439 Triglucosyl-1,2 dimyristoylglycerol + 0.00612218 Triglucosyl-1,2 distearoylglycerol + 0.0130731 Triglucosyl-1,2 diisoheptadecanoylglycerol + 0.0307221 Triglucosyl-1,2 dianteisoheptadecanoylglycerol + 0.00202523 Triglucosyl-1,2 diisotetradecanoylglycerol + 0.0345623 Triglucosyl-1,2 diisopentadecanoylglycerol + 0.0585539 Triglucosyl-1,2 dianteisopentadecanoylglycerol + 0.00819188 Triglucosyl-1,2 diisohexadecanoylglycerol + 0.0342389 Diisoheptadecanoylphosphatidylglycerol + 0.0804838 Dianteisoheptadecanoylphosphatidylglycerol + 0.00550976 Diisotetradecanoylphosphatidylglycerol + 0.0927524 Diisopentadecanoylphosphatidylglycerol + 0.157168 Dianteisopentadecanoylphosphatidylglycerol + 0.0217076 Diisohexadecanoylphosphatidylglycerol + 0.0292466 Diglucosyl-1,2 dipalmitoylglycerol + 0.00710852 Diglucosyl-1,2 dimyristoylglycerol + 0.0100837 Diglucosyl-1,2 distearoylglycerol + 0.0216267 Diglucosyl-1,2 diisoheptadecanoylglycerol + 0.0508329 Diglucosyl-1,2 dianteisoheptadecanoylglycerol + 0.00339964 Diglucosyl-1,2 diisotetradecanoylglycerol + 0.057705 Diglucosyl-1,2 diisopentadecanoylglycerol + 0.0977851 Diglucosyl-1,2 dianteisopentadecanoylglycerol + 0.0136127 Diglucosyl-1,2 diisohexadecanoylglycerol + 0.0226171 Monoglucosyl-1,2 dipalmitoylglycerol + 0.00557848 Monoglucosyl-1,2 dimyristoylglycerol + 0.00769467 Monoglucosyl-1,2 distearoylglycerol + 0.0166061 Monoglucosyl-1,2 diisoheptadecanoylglycerol + 0.0390292 Monoglucosyl-1,2 dianteisoheptadecanoylglycerol + 0.00266797 Monoglucosyl-1,2 diisotetradecanoylglycerol + 0.0449513 Monoglucosyl-1,2 diisopentadecanoylglycerol + 0.0761584 Monoglucosyl-1,2 dianteisopentadecanoylglycerol + 0.0105264 Monoglucosyl-1,2 diisohexadecanoylglycerol + 0.00575028 Palmitoyllysylphophatidylglycerol + 0.00140149 Myristoyllysylphophatidylglycerol + 0.00197612 Stearoyllysylphophatidylglycerol + 0.0042445 Isoheptadecanoyllysylphophatidylglycerol + 0.00997457 Anteisoheptadecanoyllysylphophatidylglycerol + 0.000670226 Isotetradecanoyllysylphophatidylglycerol + 0.0113611 Isopentadecanoyllysylphophatidylglycerol + 0.0192478 Anteisopentadecanoyllysylphophatidylglycerol + 0.00267606 Isohexadecanoyllysylphophatidylglycerol + 0.00120806 Palmitoylcardiolipin (B. subtilis) + 0.000299945 Myristoylcardiolipin (B. subtilis) + 0.000408685 Stearoylcardiolipin (B. subtilis) + 0.00088427 Isoheptadecanoylcardiolipin (B. subtilis) + 0.00207778 Anteisoheptadecanoylcardiolipin (B. subtilis) + 0.00240926 Isopentadecanoylcardiolipin (B. subtilis) + 0.00408078 Anteisopentadecanoylcardiolipin (B. subtilis) + 0.000562093 Isohexadecanoylcardiolipin (B. subtilis) <=> Lipid composition of B. subtilis (rxn13568)